Regulon: Csac_2497 regulon
Species: Anaerocellum thermophilum DSM 6725
Database: RegPrecise 3
Biological process: Multidrug resistance; Multidrug efflux
Regulator family: GntR/Others
Regulator locus tag: Athe_0118
Regulog: Csac_2497 - Thermoanaerobacterales
Regulator type: Transcription factor
Size: 3 genes in 1 operons
Method: comparative genomics reconstruction; positions are relative to the first gene's start codon

Regulated operons:
Operon Csac_2497-BH0652-BH0653
  Sites: AATTAAAACTGTATATACTGTATATATACAGTATGCAAA at -54 (score 7.6); TGTATATACTGTATATATACAGTATGCAAAAGGAGAAAG at -45 (score 6.2)
  Csac_2497 (Athe_0118): Transcriptional regulator, GntR family
  BH0652 (Athe_0117): ABC-type multidrug transport system, ATPase component
  BH0653 (Athe_0116): ABC-type multidrug transport system, permease component
